Biomass and maintenance functions in Escherichia coli W
Subsystem of iWFL_1372, a genome-scale metabolic model of Escherichia coli W. It holds 4 reactions and 2 genes.

1. E. coli biomass objective function (iJO1366) - WT - with 53.95 GAM estimate
   0.000223 10-Formyltetrahydrofolate [cytosol] + 0.000223 2-Demethylmenaquinol 8 [cytosol] + 2.5e-05 [2Fe-2S] iron-sulfur cluster [cytosol] + 0.000248 [4Fe-4S] iron-sulfur cluster [cytosol] + 0.000223 5-Methyltetrahydrofolate [cytosol] + 0.000279 Acetyl-CoA [cytosol] + 0.000223 Adenosylcobalamin [cytosol] + 0.499149 L-Alanine [cytosol] + 0.000223 S-Adenosyl-L-methionine [cytosol] + 0.28742 L-Arginine [cytosol] + 0.234232 L-Asparagine [cytosol] + 0.234232 L-Aspartate [cytosol] + 54.12 ATP [cytosol] + 0.000116 Bis-molybdopterin guanine dinucleotide [cytosol] + 2e-06 Biotin [cytosol] + 0.004952 Calcium [cytosol] + 0.000223 Chorismate [cytosol] + 0.004952 Chloride [cytosol] + 0.002944 Cardiolipin (tetrahexadecanoyl, n-C16:0) [periplasm] + 0.00229 Cardiolipin (tetrahexadec-9-enoyl, n-C16:1) [periplasm] + 0.00118 Cardiolipin (tetraoctadec-11-enoyl, n-C18:1) [periplasm] + 0.000168 CoA [cytosol] + 2.4e-05 Co2+ [cytosol] + 0.008151 Core oligosaccharide lipid A [extracellular space] + 0.129799 CTP [cytosol] + 0.000674 Copper [cytosol] + 0.088988 L-Cysteine [cytosol] + 0.024805 DATP [cytosol] + 0.025612 DCTP [cytosol] + 0.025612 DGTP [cytosol] + 0.024805 DTTP [cytosol] + 0.000223 Enterochelin [cytosol] + 0.000223 FAD [cytosol] + 0.006388 Fe2+ [cytosol] + 0.007428 Iron (Fe3+) [cytosol] + 0.255712 L-Glutamine [cytosol] + 0.255712 L-Glutamate [cytosol] + 0.595297 Glycine [cytosol] + 0.154187 Glycogen [cytosol] + 0.000223 Reduced glutathione [cytosol] + 0.209121 GTP [cytosol] + 48.7529 H2O [cytosol] + 0.000223 Heme O [cytosol] + 0.092056 L-Histidine [cytosol] + 0.282306 L-Isoleucine [cytosol] + 0.18569 Potassium [cytosol] + 0.437778 L-Leucine [cytosol] + 3e-06 Lipoate (protein bound) [cytosol] + 0.333448 L-Lysine [cytosol] + 3.1e-05 Malonyl CoA [cytosol] + 0.149336 L-Methionine [cytosol] + 0.008253 Magnesium [cytosol] + 0.000223 5,10-Methylenetetrahydrofolate [cytosol] + 0.000658 Manganese [cytosol] + 7e-06 Molybdate [cytosol] + 7e-06 Molybdopterin cytosine dinucleotide [cytosol] + 7e-06 Molybdopterin guanine dinucleotide [cytosol] + 0.000223 Menaquinol 8 [cytosol] + 0.001345 Two linked disacharide tripeptide murein units (uncrosslinked, middle of chain) [periplasm] + 0.000605 Two disacharide linked murein units, tripeptide crosslinked tetrapeptide (A2pm->D-ala) (middle of chain) [periplasm] + 0.005381 Two linked disacharide tetrapeptide murein units (uncrosslinked, middle of chain) [periplasm] + 0.005448 Two disacharide linked murein units, tetrapeptide corsslinked tetrapeptide (A2pm->D-ala) (middle of chain) [periplasm] + 0.000673 Three disacharide linked murein units (tetrapeptide crosslinked tetrapeptide (A2pm->D-ala) & tetrapeptide corsslinked tetrapeptide (A2pm->D-ala)) (middle of chain) [periplasm] + 0.001787 NAD+ [cytosol] + 4.5e-05 NADH [cytosol] + 0.000112 NADP+ [cytosol] + 0.000335 NADPH [cytosol] + 0.012379 Ammonium [cytosol] + 0.000307 Nickel [cytosol] + 0.012366 Phosphatidylethanolamine (dihexadecanoyl, n-C16:0) [cytosol] + 0.031798 Phosphatidylethanolamine (dihexadecanoyl, n-C16:0) [periplasm] + 0.009618 Phosphatidylethanolamine (dihexadec-9enoyl, n-C16:1) [cytosol] + 0.024732 Phosphatidylethanolamine (dihexadec-9enoyl, n-C16:1) [periplasm] + 0.004957 Phosphatidylethanolamine (dioctadec-11-enoyl, n-C18:1) [cytosol] + 0.012747 Phosphatidylethanolamine (dioctadec-11-enoyl, n-C18:1) [periplasm] + 0.005707 Phosphatidylglycerol (dihexadecanoyl, n-C16:0) [cytosol] + 0.004892 Phosphatidylglycerol (dihexadecanoyl, n-C16:0) [periplasm] + 0.004439 Phosphatidylglycerol (dihexadec-9-enoyl, n-C16:1) [cytosol] + 0.003805 Phosphatidylglycerol (dihexadec-9-enoyl, n-C16:1) [periplasm] + 0.002288 Phosphatidylglycerol (dioctadec-11-enoyl, n-C18:1) [cytosol] + 0.001961 Phosphatidylglycerol (dioctadec-11-enoyl, n-C18:1) [periplasm] + 0.180021 L-Phenylalanine [cytosol] + 0.000223 Protoheme [cytosol] + 0.214798 L-Proline [cytosol] + 0.03327 Putrescine [cytosol] + 0.000223 Pyridoxal 5'-phosphate [cytosol] + 0.000223 Ubiquinol-8 [cytosol] + 0.000223 Riboflavin [cytosol] + 0.209684 L-Serine [cytosol] + 0.000223 Siroheme [cytosol] + 0.004126 Sulfate [cytosol] + 0.006744 Spermidine [cytosol] + 9.8e-05 Succinyl-CoA [cytosol] + 0.000223 5,6,7,8-Tetrahydrofolate [cytosol] + 0.000223 Thiamine diphosphate [cytosol] + 0.246506 L-Threonine [cytosol] + 0.055234 L-Tryptophan [cytosol] + 0.133993 L-Tyrosine [cytosol] + 5.5e-05 Undecaprenyl diphosphate [cytosol] + 0.140101 UTP [cytosol] + 0.411184 L-Valine [cytosol] + 0.000324 Zinc [cytosol] → 53.95 ADP [cytosol] + 53.95 H+ [cytosol] + 53.9459 Phosphate [cytosol] + 0.749831 Diphosphate [cytosol]

2. E. coli biomass objective function (iJO1366) - core - with 53.95 GAM estimate
   0.000223 10-Formyltetrahydrofolate [cytosol] + 2.6e-05 [2Fe-2S] iron-sulfur cluster [cytosol] + 0.000223 2-Octaprenyl-6-hydroxyphenol [cytosol] + 0.00026 [4Fe-4S] iron-sulfur cluster [cytosol] + 0.513689 L-Alanine [cytosol] + 0.000223 S-Adenosyl-L-methionine [cytosol] + 0.295792 L-Arginine [cytosol] + 0.241055 L-Asparagine [cytosol] + 0.241055 L-Aspartate [cytosol] + 54.1248 ATP [cytosol] + 0.000122 Bis-molybdopterin guanine dinucleotide [cytosol] + 2e-06 Biotin [cytosol] + 0.005205 Calcium [cytosol] + 0.005205 Chloride [cytosol] + 0.000576 CoA [cytosol] + 2.5e-05 Co2+ [cytosol] + 0.133508 CTP [cytosol] + 0.000709 Copper [cytosol] + 0.09158 L-Cysteine [cytosol] + 0.026166 DATP [cytosol] + 0.027017 DCTP [cytosol] + 0.027017 DGTP [cytosol] + 0.026166 DTTP [cytosol] + 0.000223 FAD [cytosol] + 0.006715 Fe2+ [cytosol] + 0.007808 Iron (Fe3+) [cytosol] + 0.26316 L-Glutamine [cytosol] + 0.26316 L-Glutamate [cytosol] + 0.612638 Glycine [cytosol] + 0.215096 GTP [cytosol] + 48.6015 H2O [cytosol] + 0.094738 L-Histidine [cytosol] + 0.290529 L-Isoleucine [cytosol] + 0.195193 Potassium [cytosol] + 0.019456 KDO(2)-lipid IV(A) [extracellular space] + 0.450531 L-Leucine [cytosol] + 0.343161 L-Lysine [cytosol] + 0.153686 L-Methionine [cytosol] + 0.008675 Magnesium [cytosol] + 0.000223 5,10-Methylenetetrahydrofolate [cytosol] + 0.000691 Manganese [cytosol] + 7e-06 Molybdate [cytosol] + 0.013894 Two disacharide linked murein units, pentapeptide crosslinked tetrapeptide (A2pm->D-ala) (middle of chain) [periplasm] + 0.001831 NAD+ [cytosol] + 0.000447 NADP+ [cytosol] + 0.013013 Ammonium [cytosol] + 0.000323 Nickel [cytosol] + 0.017868 Phosphatidylethanolamine (dihexadecanoyl, n-C16:0) [cytosol] + 0.045946 Phosphatidylethanolamine (dihexadecanoyl, n-C16:0) [periplasm] + 0.054154 Phosphatidylethanolamine (dihexadec-9enoyl, n-C16:1) [cytosol] + 0.02106 Phosphatidylethanolamine (dihexadec-9enoyl, n-C16:1) [periplasm] + 0.185265 L-Phenylalanine [cytosol] + 0.000223 Protoheme [cytosol] + 0.221055 L-Proline [cytosol] + 0.000223 Pyridoxal 5'-phosphate [cytosol] + 0.000223 Riboflavin [cytosol] + 0.215792 L-Serine [cytosol] + 0.000223 Siroheme [cytosol] + 0.004338 Sulfate [cytosol] + 0.000223 5,6,7,8-Tetrahydrofolate [cytosol] + 0.000223 Thiamine diphosphate [cytosol] + 0.253687 L-Threonine [cytosol] + 0.056843 L-Tryptophan [cytosol] + 0.137896 L-Tyrosine [cytosol] + 5.5e-05 Undecaprenyl diphosphate [cytosol] + 0.144104 UTP [cytosol] + 0.423162 L-Valine [cytosol] + 0.000341 Zinc [cytosol] → 53.95 ADP [cytosol] + 53.95 H+ [cytosol] + 53.9457 Phosphate [cytosol] + 0.773903 Diphosphate [cytosol]

3. ATP maintenance requirement, EC 3.6.1.5, 3.6.3.34, 3.6.3.20, 3.6.3.53, 3.6.3.8, 3.6.3.32, 3.6.4.12, 3.6.3.48, 3.6.3.40, 3.6.3.9, 3.6.3.23, 3.6.3.22, 3.6.3.54, 3.6.3.1, 3.6.1.8, 3.6.3.29, 3.6.3.17, 3.6.3.50, 3.6.3.39, 3.6.3.19, 3.6.3.4, 3.6.3.35, 3.6.3.16, 3.6.4.4, 3.6.3.37, 3.6.4.8, 3.6.3.31, 3.6.3.6, 3.6.4.5, 3.6.3.52, 3.6.3.2, 3.6.3.14, 3.6.3.51, 3.6.3.25, 3.6.3.38, 3.6.3.33, 3.6.3.43, 3.6.4.10, 3.6.4.13, 3.6.3.3, 3.6.3.10, 3.6.3.24, 3.6.3.44, 3.6.3.15, 3.6.3.5, 3.6.1.3, 3.6.1.15, 3.6.4.2, 3.6.4.3, 3.6.3.42, 3.6.3.11, 3.6.3.28, 3.6.3.30, 3.6.4.1, 3.6.4.11, 3.6.3.47, 3.6.4.6, 3.6.3.36, 3.6.3.21, 3.6.3.12, 3.6.3.18, 3.6.3.26, 3.6.3.27, 3.6.3.7, 3.6.4.9, 3.6.4.7, 3.6.3.46, 3.6.3.41, 3.6.3.49
   ATP + H2O → ADP + H+ + Phosphate  (cytosol)

4. Nucleoside-triphosphatase (ATP), EC 3.6.1.5, 3.6.3.34, 3.6.3.20, 3.6.3.53, 3.6.3.8, 3.6.3.32, 3.6.4.12, 3.6.3.48, 3.6.3.40, 3.6.3.9, 3.6.3.23, 3.6.3.22, 3.6.3.54, 3.6.3.1, 3.6.1.8, 3.6.3.29, 3.6.3.17, 3.6.3.50, 3.6.3.39, 3.6.3.19, 3.6.3.4, 3.6.3.35, 3.6.3.16, 3.6.4.4, 3.6.3.37, 3.6.4.8, 3.6.3.31, 3.6.3.6, 3.6.4.5, 3.6.3.52, 3.6.3.2, 3.6.3.14, 3.6.3.51, 3.6.3.25, 3.6.3.38, 3.6.3.33, 3.6.3.43, 3.6.4.10, 3.6.4.13, 3.6.3.3, 3.6.3.10, 3.6.3.24, 3.6.3.44, 3.6.3.15, 3.6.3.5, 3.6.1.3, 3.6.1.15, 3.6.4.2, 3.6.4.3, 3.6.3.42, 3.6.3.11, 3.6.3.28, 3.6.3.30, 3.6.4.1, 3.6.4.11, 3.6.3.47, 3.6.4.6, 3.6.3.36, 3.6.3.21, 3.6.3.12, 3.6.3.18, 3.6.3.26, 3.6.3.27, 3.6.3.7, 3.6.4.9, 3.6.4.7, 3.6.3.46, 3.6.3.41, 3.6.3.49
   ATP + H2O → ADP + H+ + Phosphate  (cytosol)
   Genes: hscC [ECW_m0704] or rsgA [ECW_m4523]